MNXR166199: Presqualene-Diphosphate Diphosphate-Lyase (Reducing, Squalene-Forming)

Reaction: diphosphate + squalene + NADP(+) = H(+) + presqualene diphosphate + NADPH
Mass and charge balanced.
Compounds:
- diphosphate (MNXM11; chebi:33019), HO7P2, charge -3, SMILES [H]OP(=O)([O-])OP(=O)([O-])[O-]
- squalene (MNXM1363956; chebi:15440), C30H50, charge 0, SMILES CC(C)=CCC/C(C)=C/CC/C(C)=C/CC/C=C(\C)CC/C=C(\C)CCC=C(C)C
- NADP(+) (MNXM5; chebi:58349), C21H25N7O17P3, charge -3, SMILES NC(=O)C1=CC=C[N+]([C@@H]2O[C@H](COP(=O)([O-])OP(=O)([O-])OC[C@H]3O[C@@H](N4C=NC5=C4N=CN=C5N)[C@H](OP(=O)([O-])[O-])[C@@H]3O)[C@@H](O)[C@H]2O)=C1
- H(+) (MNXM1; mnx:PROTON), H, charge 1, SMILES [H+]
- presqualene diphosphate (MNXM738581; chebi:57310), C30H49O7P2, charge -3, SMILES CC(C)=CCC/C(C)=C/CC/C(C)=C/[C@H]1[C@H](COP(=O)([O-])OP(=O)([O-])[O-])[C@@]1(C)CC/C=C(\C)CCC=C(C)C
- NADPH (MNXM738702; chebi:57783), C21H26N7O17P3, charge -4, SMILES NC(=O)C1=CN([C@@H]2O[C@H](COP(=O)([O-])OP(=O)([O-])OC[C@H]3O[C@@H](N4C=NC5=C4N=CN=C5N)[C@H](OP(=O)([O-])[O-])[C@@H]3O)[C@@H](O)[C@H]2O)C=CC1
EC numbers: 1.3.1.96 (Botryococcus squalene synthase)

The same reaction in each source database:
- BiGG HMR_1467 (Presqualene-Diphosphate Diphosphate-Lyase (Reducing, Squalene-Forming)): Nicotinamide adenine dinucleotide phosphate + Diphosphate + Squalene C30H50 = H+ + Nicotinamide adenine dinucleotide phosphate - reduced + Presqualene Diphosphate
- BiGG r0575 (Presqualene Diphosphate:Farnesyl-Diphosphate Farnesyltransferase): Nicotinamide adenine dinucleotide phosphate + Squalene C30H50 + Diphosphate = H+ + Nicotinamide adenine dinucleotide phosphate - reduced + Presqualene Diphosphate
- Rhea 22232: presqualene diphosphate + NADPH + H(+) = squalene + diphosphate + NADP(+)
- VMH HMR_1467: h + Nicotinamide adenine dinucleotide phosphate - reduced + presqualene diphosphate(3-) => Nicotinamide adenine dinucleotide phosphate + Diphosphate + squalene
- VMH r0575: h + Nicotinamide adenine dinucleotide phosphate - reduced + presqualene diphosphate(3-) => Nicotinamide adenine dinucleotide phosphate + Diphosphate + squalene
